# Dcdc2-Dvl1 complex
Organism: Mus musculus
Source: CORUM 5.0

Subunits:
- Dcdc2
- Dvl1